Synthesis and degradation of ketone bodies in Yarrowia lipolytica
Subsystem of iYali, a genome-scale metabolic model of Yarrowia lipolytica. It holds 2 reactions and 2 genes.

1. hydroxymethylglutaryl-CoA lyase (y300050), EC 4.1.3.4
   3-hydroxy-3-methylglutaryl-CoA → acetoacetate + acetyl-CoA  (mitochondrion)
   Genes: YALI0B22550g
   Note: Manual curation from iYali4

2. succinyl-CoA:acetoacetate CoA-transferase (y300059), EC 2.8.3.5
   acetoacetate + succinyl-CoA ⇌ acetoacetyl-CoA + succinate  (mitochondrion)
   Genes: YALI0F26587g
   Note: Reaction included from KEGG

Genes: YALI0B22550g, YALI0F26587g